A compound

Properties:
* Formula: C30H40O4
* Exact mass: 464.2927
* Mol weight: 464.63

Classification:
* Phytochemical compounds > Terpenoids > Triterpenoids (C30) > Dammarenes

The compound described above: Pristimerin
KEGG compound C08633

Cross-references:
* CAS: 1258-84-0
* PubChem: 10826
* ChEBI: 8416
* KNApSAcK: C00003753
* J-GLOBAL: J14.371E
